Organism: Trichlorobacter lovleyi (strain ATCC BAA-1151 / DSM 17278 / SZ) (Geobacter lovleyi)

Sub-pathway: sn-glycerol 3-phosphate from glycerol
Step 1 of 1: Glycerol kinase, gene glpK (Glov_2688), UniProt B3E6Z6, EC 2.7.1.30
  glycerol + ATP = sn-glycerol 3-phosphate + ADP + H(+) [RHEA:21644]
  Regulation: Inhibited by fructose 1,6-bisphosphate (FBP).
  Function: Key enzyme in the regulation of glycerol uptake and metabolism. Catalyzes the phosphorylation of glycerol to yield sn-glycerol 3-phosphate.
  Evidence for the pathway: by sequence model

Pathway: glycerol degradation via glycerol kinase pathway (polyol metabolism) in Trichlorobacter lovleyi (strain ATCC BAA-1151 / DSM 17278 / SZ) (Geobacter lovleyi).
